Topological scheme of modeled cyclic nucleotide signaling pathways
Time-resolved in silico modeling of fine-tuned cAMP signaling in platelets: feedback loops, titrated phosphorylations and pharmacological modulation. Gaby Wangorsch, et al. BMC Syst Biol. 2011;5:178-178. PMC3247139, Figure 1

Topological scheme of modeled cyclic nucleotide signaling pathways. Main components of cyclic nucleotide signaling pathways and their cross-talk and downstream effects are depicted: Major signaling components of the simplified cAMP signaling pathway are shown in yellow, pivotal components of cGMP signaling in green and the three central cyclic nucleotide degrading phosphodiesterases (PDEs) are depicted in blue. Both, cAMP and cGMP signaling share in downstream effects on VASP (brown), which is phosphorylated at both, Ser157 and Ser239 differentially upon cyclic nucleotide dependent activation of their corresponding protein kinases (PKA, PKG). Levels of cAMP and cGMP react sensitively to pathway modulating compounds such as inhibitors of PDEs (Cilostamide, Milrinone) as well as adenylyl cyclase (AC) stimulating drugs (Iloprost, Forskolin) shown in red rectangles. This direct activation (green dashed arrow) and/or inhibition (red arrow) leads to an elevated cAMP level which subsequently feeds back on PDE3 (positive feedback) as well as on AC (negative feedback), as indicated by bold green and red colored arrows.
